Relations of Homo sapiens C9orf40 in Comparative Toxicogenomics Database, through Pathway Commons

C9orf40 is affected by FR900359 [PMID 37730182]; coumarin [PMID 35688186].